Candidate Homo sapiens genes, from OCR of the figure and alias matching: FAS, CD40, CD28, CD80, CD86, CD47, SIRPA, ICAM1
Candidate Mus musculus genes, from OCR of the figure and alias matching: Fas, Cd40, Fasl, Cd28, Cd80, Cd86, Cd47, Sirpa

Caption: Interactions between NKT cells and hepatocytes, dendritic cells, Kupffer cells, and B cells. (A) Hepatocytes present lipid antigens to TCR on NKT cells via the CD1d-dependent pathway; hepatocytes release IL-7 to activate NKT cells; NKT cells secrete TNF-α that has dual functions on hepatocytes; NKT cells express FasL and induce Fas expression on hepatocytes, leading to apoptosis of hepatocytes. (B) NKT cells secrete IFN-γ to recruit T cells to kill hepatocytes. (C) B cells present lipid antigens to NKT cells through CD1d; NKT cells and B cells contact each other directly through CD40L/CD40 and CD28/CD80, 86; NKT cells secrete IL-21 and IFN-γ to promote B cells. (D) Kupffer cells present lipid antigens to TCR on NKT cells via the CD1d-dependent pathway; Kupffer cells express LFA-1 and SIRPα, which bind with ICAM-1 and CD47, respectively, on NKT cells to activate NKT cells; Kupffer cells secrete IL-12, IL-1β, IL-15, and AIM to recruit and promote NKT cells; NKT cells in return produce pro-inflammatory IL-4 and IFN-γ to function on Kupffer cells. Notably, over-stimulation of NKT cells by Kupffer cells leads to apoptosis of NKT cells. (E) Dendritic cells (especially myeloid dendritic cells, mDC) present lipid antigens via CD1d towards NKT cells to activate NKT cells; dendritic cells secrete IL-27 and IL-12 to activate NKT cells; NKT cells express CD40L to bind with CD40L and reciprocally benefit dendritic cells. mDC, myeloid dendritic cells; IL, interleukin; TNF, tumor necrosis factor; IFN, interferon; SIRP, signal regulatory protein; LFA, lymphocyte function-associated antigen; ICAM, intercellular adhesion molecule; AIM, apoptosis inhibitor expressed by macrophages.
Paper: New insights into iNKT cells and their roles in liver diseases. Xinyu Gu, et al. Front Immunol. 2022;13:1035950. PMC9643775, F2
Pathway figure: New insights into iNKT cells and their roles in liver diseases
